a 1-acyl-2-(5Z,8Z,11Z,14Z)-eicosatetraenoyl-sn-glycero-3-phosphate (cpd40513) in ModelSEED biochemistry

formula C24H36O8PR, charge -2; SMILES *C(=O)OC[C@H](COP(=O)([O-])[O-])OC(=O)CCC/C=C\C/C=C\C/C=C\C/C=C\CCCCC

Synonyms: 1-acyl-2-(5Z,8Z,11Z,14Z)-eicosatetraenoyl-sn-glycero-3-phosphate(2-); 1-acyl-2-(5Z,8Z,11Z,14Z)-icosatetraenoyl-sn-glycero-3-phosphate(2-); a 1-acyl-2-arachidonoyl-sn-glycerol 3-phosphate; a 2-arachidonoyl-PA

MetaCyc 1-Acyl-2-Arachidonoyl-Glycerol-P; ChEBI 74922

Formed in:
- 1-Acyl-sn-glycerol 3-phosphate + Arachidonyl-CoA <=> CoA + a 1-acyl-2-(5Z,8Z,11Z,14Z)-eicosatetraenoyl-sn-glycero-3-phosphate (rxn50654)
- H2O + 1-acyl-2-(5Z,8Z,11Z,14Z-eicosatetraenoyl)-sn-glycero-3-phosphocholine <=> H+ + Choline + a 1-acyl-2-(5Z,8Z,11Z,14Z)-eicosatetraenoyl-sn-glycero-3-phosphate (rxn59550)
- Arachidonyl-CoA + ACYL-SN-GLYCEROL-3P <=> CoA + a 1-acyl-2-(5Z,8Z,11Z,14Z)-eicosatetraenoyl-sn-glycero-3-phosphate (rxn59713)
Consumed in:
- H2O + a 1-acyl-2-(5Z,8Z,11Z,14Z)-eicosatetraenoyl-sn-glycero-3-phosphate <=> Fatty-Acids + 2-(5Z,8Z,11Z,14Z-eicosatetraenoyl)-sn-glycero-3-phosphate (rxn57950)
- CTP + H+ + a 1-acyl-2-(5Z,8Z,11Z,14Z)-eicosatetraenoyl-sn-glycero-3-phosphate <=> PPi + a CDP-1-acyl-2-arachidonoyl-glycerol (rxn58816)
- H2O + a 1-acyl-2-(5Z,8Z,11Z,14Z)-eicosatetraenoyl-sn-glycero-3-phosphate <=> Phosphate + an 1-acyl-2-arachidonoyl-sn-glycerol (rxn59230)